Organism: Leptospira interrogans serogroup Icterohaemorrhagiae serovar Lai (strain 56601)

Sub-pathway: menaquinol from 1,4-dihydroxy-2-naphthoate
Step 2 of 2: Demethylmenaquinone methyltransferase, gene menG (LB_215), UniProt Q8EXJ3, EC 2.1.1.163
  a 2-demethylmenaquinol + S-adenosyl-L-methionine = a menaquinol + S-adenosyl-L-homocysteine + H(+) [RHEA:42640]
  Function: Methyltransferase required for the conversion of demethylmenaquinol (DMKH2) to menaquinol (MKH2).
  Evidence for the pathway: by sequence model

Pathway: menaquinone biosynthesis (quinol/quinone metabolism) in Leptospira interrogans serogroup Icterohaemorrhagiae serovar Lai (strain 56601).
